Relations of Homo sapiens ACTRT1 in Comparative Toxicogenomics Database, through Pathway Commons

ACTRT1 is affected by aflatoxin B1 [PMID 27153756]; atrazine [PMID 22378314]; benzo[a]pyrene [PMID 27901495]; valproic acid [PMID 29154799].